# probable transcriptional regulator (PA1627)

Organism: Pseudomonas aeruginosa PAO1
Location: Cytoplasmic
General function: regulation of transcription, DNA-templated
Specific function: sequence-specific DNA binding transcription factor activity